ptaquiloside
Homo sapiens, Comparative Toxicogenomics Database, MeSH C043680

Ptaquiloside results in decreased expression of mRNA:
- DDIT3, MAP2K6, NBN, RAD50, RAD51B, TP53 (PMID 22143989)

Ptaquiloside results in increased expression of mRNA:
- GADD45A, SESN1, TP53, XPC (PMID 22143989)

Ptaquiloside affects the expression of protein:
- ANXA5 (PMID 22143989)

Ptaquiloside results in increased phosphorylation of protein:
- CHEK1 (PMID 22143989)

Ptaquiloside results in increased expression of protein:
- TP53 (PMID 22143989)
